One subsystem of Torres2019 - Contextualized P. pastoris GSMM under glucose growth and various oxygenation levels (BioModels MODEL1910040001), a genome-scale metabolic model of Komagataella pastoris: 68 reactions and 13 genes.

1. Octadecenoyl-CoA desaturase (n-C18:1CoA -> n-C18:2CoA), EC 1.14.19.1
   H+ + Oxygen + NADPH + Octadecenoyl-CoA => 2 H2O + NADP + Octadecynoyl-CoA  (cytosol)
   Genes: COBRAProtein64 [PAS_chr2-1_0072]

2. Octadecadienoyl-CoA desaturase (n-C18:2CoA -> n-C18:3CoA)
   H+ + Oxygen + NADPH + Octadecynoyl-CoA => 2 H2O + NADP + (9Z,12Z,15Z)-Octadecatrienoyl-CoA  (cytosol)
   Genes: COBRAProtein64 [PAS_chr2-1_0072]

3. Fatty acid oxidation
   8 Oxygen + 8 H2O + 8 CoA + 8 NAD+ + Octadecynoyl-CoA + 2 NADPH => 8 H2O2 + 9 Acetyl-CoA + 6 H+ + 8 NADH + 2 NADP  (peroxisome)
   Genes: COBRAProtein97 [PAS_chr1-4_0538] or COBRAProtein98 [PAS_chr1-4_0663] or COBRAProtein101 [PAS_chr3_0975] or COBRAProtein100 [PAS_chr2-2_0267] or COBRAProtein99 [PAS_chr2-1_0776]

4. carnitine O-acetyltransferase, reverse direction, peroxisomal, EC 2.3.1.7
   Acetyl-CoA + Carnitine => CoA + O-Acetylcarnitine  (peroxisome)
   Genes: COBRAProtein733 [PAS_chr3_0069]

5. Fatty acid oxidation
   7 Oxygen + 8 H2O + 8 CoA + 8 NAD+ + Octadecynoyl-CoA + NADPH => 7 H2O2 + 9 Acetyl-CoA + 7 H+ + 8 NADH + NADP  (peroxisome)
   Genes: COBRAProtein97 [PAS_chr1-4_0538] or COBRAProtein98 [PAS_chr1-4_0663] or COBRAProtein101 [PAS_chr3_0975] or COBRAProtein100 [PAS_chr2-2_0267] or COBRAProtein99 [PAS_chr2-1_0776]

6. Fatty acid oxidation
   6 Oxygen + 8 H2O + 8 CoA + 8 NAD+ + Octadecynoyl-CoA => 6 H2O2 + 9 Acetyl-CoA + 8 H+ + 8 NADH  (peroxisome)
   Genes: COBRAProtein97 [PAS_chr1-4_0538] or COBRAProtein98 [PAS_chr1-4_0663] or COBRAProtein100 [PAS_chr2-2_0267] or COBRAProtein99 [PAS_chr2-1_0776]

7. fatty acid oxidation
   6 Oxygen + 6 H2O + 6 CoA + 6 NAD+ + NADPH + Tetradecenoyl-CoA => 6 H2O2 + 7 Acetyl-CoA + 5 H+ + 6 NADH + NADP  (peroxisome)
   Genes: COBRAProtein97 [PAS_chr1-4_0538] or COBRAProtein98 [PAS_chr1-4_0663] or COBRAProtein101 [PAS_chr3_0975] or COBRAProtein100 [PAS_chr2-2_0267] or COBRAProtein99 [PAS_chr2-1_0776]

8. Fatty acid oxidation
   5 Oxygen + 6 H2O + 6 CoA + 6 NAD+ + Tetradecenoyl-CoA => 5 H2O2 + 7 Acetyl-CoA + 6 H+ + 6 NADH  (peroxisome)
   Genes: COBRAProtein97 [PAS_chr1-4_0538] or COBRAProtein98 [PAS_chr1-4_0663] or COBRAProtein100 [PAS_chr2-2_0267] or COBRAProtein99 [PAS_chr2-1_0776]

9. Fatty acid oxidation
   7 Oxygen + 7 H2O + 7 CoA + 7 NAD+ + NADPH + Hexadecenoyl-CoA => 7 H2O2 + 8 Acetyl-CoA + 6 H+ + 7 NADH + NADP  (peroxisome)
   Genes: COBRAProtein97 [PAS_chr1-4_0538] or COBRAProtein98 [PAS_chr1-4_0663] or COBRAProtein101 [PAS_chr3_0975] or COBRAProtein100 [PAS_chr2-2_0267] or COBRAProtein99 [PAS_chr2-1_0776]

10. Fatty acid oxidation
   6 Oxygen + 7 H2O + 7 CoA + 7 NAD+ + Hexadecenoyl-CoA => 6 H2O2 + 8 Acetyl-CoA + 7 H+ + 7 NADH  (peroxisome)
   Genes: COBRAProtein97 [PAS_chr1-4_0538] or COBRAProtein98 [PAS_chr1-4_0663] or COBRAProtein100 [PAS_chr2-2_0267] or COBRAProtein99 [PAS_chr2-1_0776]

11. Fatty acid oxidation
   8 Oxygen + 8 H2O + 8 CoA + 8 NAD+ + NADPH + Octadecenoyl-CoA => 8 H2O2 + 9 Acetyl-CoA + 7 H+ + 8 NADH + NADP  (peroxisome)
   Genes: COBRAProtein97 [PAS_chr1-4_0538] or COBRAProtein98 [PAS_chr1-4_0663] or COBRAProtein101 [PAS_chr3_0975] or COBRAProtein100 [PAS_chr2-2_0267] or COBRAProtein99 [PAS_chr2-1_0776]

12. Fatty acid oxidation
   7 Oxygen + 8 H2O + 8 CoA + 8 NAD+ + Octadecenoyl-CoA => 7 H2O2 + 9 Acetyl-CoA + 8 H+ + 8 NADH  (peroxisome)
   Genes: COBRAProtein97 [PAS_chr1-4_0538] or COBRAProtein98 [PAS_chr1-4_0663] or COBRAProtein100 [PAS_chr2-2_0267] or COBRAProtein99 [PAS_chr2-1_0776]

13. Palmitaldehyde:NAD+ oxidoreductase, EC 1.2.1.48
   H2O + NAD+ + Hexadecanal => 2 H+ + NADH + Hexadecanoate  (cytosol)
   Genes: COBRAProtein334 [PAS_chr1-4_0064]

14. linolenoyl-CoA beta-oxidation, EC 1.14.19.1
   2 Oxygen + 5 H2O + 5 CoA + 5 NAD+ + (9Z,12Z,15Z)-Octadecatrienoyl-CoA => 2 H2O2 + 5 Acetyl-CoA + 5 H+ + 5 NADH + Octanoyl-CoA  (peroxisome)

15. peroxisomal acyl-CoA thioesterase
   H2O + Octanoyl-CoA => CoA + H+ + octanoate  (peroxisome)
   Genes: COBRAProtein63 [PAS_chr2-1_0545]

16. Octanoyl-CoA:oxygen 2-oxidoreductase, EC 1.3.3.6
   Oxygen + Octanoyl-CoA => H2O2 + trans-Oct-2-enoyl-CoA  (peroxisome)
   Genes: COBRAProtein97 [PAS_chr1-4_0538]

17. 3-hydroxyacyl-CoA dehydratase (3-hydroxyoctanoyl-CoA), EC 4.2.1.17
   H2O + trans-Oct-2-enoyl-CoA => (S)-Hydroxyoctanoyl-CoA  (peroxisome)
   Genes: COBRAProtein99 [PAS_chr2-1_0776] or COBRAProtein389 [PAS_chr4_0338]

18. 3-hydroxyacyl-CoA dehydrogenase (3-oxooctanoyl-CoA), EC 1.1.1.35
   NAD+ + (S)-Hydroxyoctanoyl-CoA => H+ + NADH + 3-Oxooctanoyl-CoA  (peroxisome)
   Genes: COBRAProtein408 [PAS_chr4_0368] or COBRAProtein409 [PAS_chr4_0988]

19. acetyl-CoA C-acyltransferase (hexanoyl-CoA) (r), EC 2.3.1.16
   CoA + 3-Oxooctanoyl-CoA => Acetyl-CoA + Hexanoyl-CoA  (peroxisome)
   Genes: COBRAProtein99 [PAS_chr2-1_0776] or COBRAProtein335 [PAS_chr1-3_0016]

20. Hexanoyl-CoA:(acceptor) 2,3-oxidoreductase, EC 1.3.3.6
   Oxygen + Hexanoyl-CoA => H2O2 + trans-Hex-2-enoyl-CoA  (peroxisome)
   Genes: COBRAProtein97 [PAS_chr1-4_0538]

21. 3-hydroxyacyl-CoA dehydratase (3-hydroxyhexanoyl-CoA), EC 4.2.1.17
   H2O + trans-Hex-2-enoyl-CoA => (S)-Hydroxyhexanoyl-CoA  (peroxisome)
   Genes: COBRAProtein99 [PAS_chr2-1_0776] or COBRAProtein389 [PAS_chr4_0338]

22. 3-hydroxyacyl-CoA dehydrogenase (3-oxohexanoyl-CoA), EC 1.1.1.35
   NAD+ + (S)-Hydroxyhexanoyl-CoA => H+ + NADH + 3-Oxohexanoyl-CoA  (peroxisome)
   Genes: COBRAProtein408 [PAS_chr4_0368] or COBRAProtein409 [PAS_chr4_0988]

23. acetyl-CoA C-acyltransferase (butanoyl-CoA) (r), EC 2.3.1.16
   CoA + 3-Oxohexanoyl-CoA => Acetyl-CoA + Butanoyl-CoA  (peroxisome)
   Genes: COBRAProtein100 [PAS_chr2-2_0267]

24. Butanoyl-CoA:oxygen 2-oxidoreductase, EC 1.3.3.6
   Oxygen + Butanoyl-CoA => H2O2 + Crotonoyl-CoA  (peroxisome)
   Genes: COBRAProtein97 [PAS_chr1-4_0538]

25. 3-hydroxyacyl-CoA dehydratase (3-hydroxybutanoyl-CoA) (perioxisome), EC 4.2.1.17
   H2O + Crotonoyl-CoA => (S)-3-Hydroxybutanoyl-CoA  (peroxisome)
   Genes: COBRAProtein99 [PAS_chr2-1_0776] or COBRAProtein389 [PAS_chr4_0338]

26. 3-hydroxyacyl-CoA dehydrogenase (acetoacetyl-CoA) (peroxisome), EC 1.1.1.35
   NAD+ + (S)-3-Hydroxybutanoyl-CoA => Acetoacetyl-CoA + H+ + NADH  (peroxisome)
   Genes: COBRAProtein408 [PAS_chr4_0368] or COBRAProtein409 [PAS_chr4_0988]

27. 3-hydroxyacyl-CoA dehydratase (3-hydroxyisobutyryl-CoA) (mitochondria), EC 4.2.1.17
   H2O + trans-Tetracosa-2-enoyl-CoA => 3-Hydroxytetracosanoyl-CoA  (peroxisome)
   Genes: COBRAProtein389 [PAS_chr4_0338]

28. (S)-3-Hydroxydocosanoyl-CoA:NAD+ oxidoreductase, EC 1.1.1.35
   NAD+ + 3-Hydroxytetracosanoyl-CoA => H+ + NADH + 3-oxotetracosanoyl-CoA  (peroxisome)
   Genes: COBRAProtein408 [PAS_chr4_0368] or COBRAProtein409 [PAS_chr4_0988]

29. Docosanoyl-CoA:acetyl-CoA C-acyltransferase, EC 2.3.1.16
   CoA + 3-oxotetracosanoyl-CoA => Acetyl-CoA + Docosanoyl-CoA  (peroxisome)
   Genes: COBRAProtein97 [PAS_chr1-4_0538]

30. Docosanoyl-CoA[x]:oxygen 2-oxidoreductase, EC 1.3.3.6
   Oxygen + Docosanoyl-CoA => H2O2 + trans-Docosa-2-enoyl-CoA  (peroxisome)
   Genes: COBRAProtein97 [PAS_chr1-4_0538]

31. (S)-3-Hydroxydocosanoyl-CoA hydro-lyase, EC 4.2.1.17
   H2O + trans-Docosa-2-enoyl-CoA => 3-Hydroxydocosanoyl-CoA  (peroxisome)
   Genes: COBRAProtein389 [PAS_chr4_0338]

32. (S)-3-Hydroxydocosanoyl-CoA:NAD+ oxidoreductase, EC 1.1.1.35
   NAD+ + 3-Hydroxydocosanoyl-CoA => H+ + NADH + 3-oxodocosanoyl-CoA  (peroxisome)
   Genes: COBRAProtein408 [PAS_chr4_0368] or COBRAProtein409 [PAS_chr4_0988]

33. Docosanoyl-CoA:acetyl-CoA C-acyltransferase, EC 2.3.1.16
   CoA + 3-oxodocosanoyl-CoA => Acetyl-CoA + Eicosanoyl-CoA  (peroxisome)
   Genes: COBRAProtein97 [PAS_chr1-4_0538]

34. Eicosanoyl-CoA:oxygen 2-oxidoreductase, EC 1.3.3.6
   Oxygen + Eicosanoyl-CoA => H2O2 + trans-Eicosa-2-enoyl-CoA  (peroxisome)
   Genes: COBRAProtein97 [PAS_chr1-4_0538]

35. (S)-3-Hydroxyeicosanoyl-CoA hydro-lyase, EC 4.2.1.17
   H2O + trans-Eicosa-2-enoyl-CoA => 3-Hydroxyeicosanoyl-CoA  (peroxisome)
   Genes: COBRAProtein389 [PAS_chr4_0338]

36. (S)-3-Hydroxyeicosanoyl-CoA:NAD+ oxidoreductase, EC 1.1.1.35
   NAD+ + 3-Hydroxyeicosanoyl-CoA => H+ + NADH + 3-oxoicosanoyl-CoA  (peroxisome)
   Genes: COBRAProtein408 [PAS_chr4_0368] or COBRAProtein409 [PAS_chr4_0988]

37. Eicosanoyl-CoA:acetyl-CoA C-acyltransferase, EC 2.3.1.16
   CoA + 3-oxoicosanoyl-CoA => Acetyl-CoA + Stearoyl-CoA  (peroxisome)
   Genes: COBRAProtein97 [PAS_chr1-4_0538]

38. peroxisomal acyl-CoA thioesterase, EC 3.1.2.2
   H2O + Stearoyl-CoA => CoA + H+ + octadecanoate  (peroxisome)
   Genes: COBRAProtein63 [PAS_chr2-1_0545]

39. acyl-CoA oxidase (octadecanoyl-CoA), peroxisomal, EC 1.3.3.6
   Oxygen + Stearoyl-CoA => H2O2 + trans-Octadec-2-enoyl-CoA  (peroxisome)
   Genes: COBRAProtein97 [PAS_chr1-4_0538]

40. 3-hydroxyacyl-CoA dehydratase (3-hydroxyoctadecanoyl-CoA), peroxisomal, EC 4.2.1.17
   (S)-3-Hydroxyoctadecanoyl-CoA <=> H2O + trans-Octadec-2-enoyl-CoA  (peroxisome)
   Genes: COBRAProtein99 [PAS_chr2-1_0776] or COBRAProtein389 [PAS_chr4_0338]

41. Octadecanal:NAD+ oxidoreductase, EC 1.2.1.48
   H2O + NAD+ + Octadecanal <=> 2 H+ + NADH + octadecanoate  (cytosol)
   Genes: COBRAProtein334 [PAS_chr1-4_0064]

42. acyl-CoA oxidase (hexacanoyl-CoA), peroxisomal, EC 1.3.3.6
   Oxygen + Hexacosanoyl-CoA => H2O2 + trans-hexacosa-2-enoyl-CoA  (peroxisome)
   Genes: COBRAProtein97 [PAS_chr1-4_0538]

43. 3-hydroxyacyl-CoA dehydratase (3-hydroxyhexacosyl-CoA), peroxisomal, EC 4.2.1.17
   (S)-3-Hydroxyhexacosyl-CoA <=> H2O + trans-hexacosa-2-enoyl-CoA  (peroxisome)
   Genes: COBRAProtein99 [PAS_chr2-1_0776] or COBRAProtein389 [PAS_chr4_0338]

44. acetyl-CoA C-acetyltransferase (octanoyl-CoA), peroxisomal, EC 2.3.1.16
   CoA + 3-Oxodecanoyl-CoA => Acetyl-CoA + Octanoyl-CoA  (peroxisome)
   Genes: COBRAProtein100 [PAS_chr2-2_0267] or COBRAProtein99 [PAS_chr2-1_0776] or COBRAProtein335 [PAS_chr1-3_0016]

45. acetyl-CoA C-acyltransferase (decanoyl-CoA), peroxisomal, EC 2.3.1.16
   CoA + 3-Oxododecanoyl-CoA => Acetyl-CoA + Decanoyl-CoA  (peroxisome)
   Genes: COBRAProtein100 [PAS_chr2-2_0267] or COBRAProtein99 [PAS_chr2-1_0776] or COBRAProtein335 [PAS_chr1-3_0016]

46. peroxisomal acyl-CoA thioesterase, EC 3.1.2.2
   H2O + Decanoyl-CoA => CoA + H+ + Decanoate  (peroxisome)
   Genes: COBRAProtein63 [PAS_chr2-1_0545]

47. acyl-CoA oxidase (decanoyl-CoA), peroxisomal, EC 1.3.3.6
   Oxygen + Decanoyl-CoA => H2O2 + trans-Dec-2-enoyl-CoA  (peroxisome)
   Genes: COBRAProtein97 [PAS_chr1-4_0538]

48. 3-hydroxyacyl-CoA dehydratase (3-hydroxydecanoyl-CoA), peroxisomal, EC 4.2.1.17
   (S)-3-Hydroxydecanoyl-CoA <=> H2O + trans-Dec-2-enoyl-CoA  (peroxisome)
   Genes: COBRAProtein99 [PAS_chr2-1_0776] or COBRAProtein389 [PAS_chr4_0338]

49. acetyl-CoA C-acetyltransferase (dodecanoyl), peroxisomal, EC 2.3.1.16
   CoA + 3-Oxotetradecanoyl-CoA => Acetyl-CoA + Dodecanoyl-CoA  (peroxisome)
   Genes: COBRAProtein100 [PAS_chr2-2_0267] or COBRAProtein99 [PAS_chr2-1_0776] or COBRAProtein335 [PAS_chr1-3_0016]

50. peroxisomal acyl-CoA thioesterase, EC 3.1.2.2
   H2O + Dodecanoyl-CoA => CoA + H+ + Dodecanoate  (peroxisome)
   Genes: COBRAProtein63 [PAS_chr2-1_0545]

51. acyl-CoA oxidase (dodecanoyl-CoA), peroxisomal, EC 1.3.3.6
   Oxygen + Dodecanoyl-CoA => H2O2 + trans-Dodec-2-enoyl-CoA  (peroxisome)
   Genes: COBRAProtein97 [PAS_chr1-4_0538]

52. 3-hydroxyacyl-CoA dehydratase (3-hydroxydodecanoyl-CoA), peroxisomal, EC 4.2.1.17
   (S)-3-Hydroxydodecanoyl-CoA <=> H2O + trans-Dodec-2-enoyl-CoA  (peroxisome)
   Genes: COBRAProtein99 [PAS_chr2-1_0776] or COBRAProtein389 [PAS_chr4_0338]

53. acetyl-CoA acyltransferase (tetradecanoyl-CoA), peroxisomal, EC 2.3.1.16
   CoA + 3-Oxohexadecanoyl-CoA => Acetyl-CoA + Tetradecanoyl-CoA  (peroxisome)
   Genes: COBRAProtein100 [PAS_chr2-2_0267] or COBRAProtein99 [PAS_chr2-1_0776] or COBRAProtein335 [PAS_chr1-3_0016]

54. peroxisomal acyl-CoA thioesterase, EC 3.1.2.2
   H2O + Tetradecanoyl-CoA => CoA + H+ + tetradecanoate  (peroxisome)
   Genes: COBRAProtein63 [PAS_chr2-1_0545]

55. acyl-CpA oxidase (tetradecanoyl-CoA), peroxisomal, EC 1.3.3.6
   Oxygen + Tetradecanoyl-CoA => H2O2 + trans-Tetradec-2-enoyl-CoA  (peroxisome)
   Genes: COBRAProtein97 [PAS_chr1-4_0538]

56. 3-hydroxyacyl-CoA dehydratase (3-hydroxytetradecanoyl-CoA), peroxisomal, EC 4.2.1.17
   (S)-3-Hydroxytetradecanoyl-CoA <=> H2O + trans-Tetradec-2-enoyl-CoA  (peroxisome)
   Genes: COBRAProtein99 [PAS_chr2-1_0776] or COBRAProtein389 [PAS_chr4_0338]

57. acetyl-CoA acyltransferase (hexadecanoyl-CoA), peroxisomal, EC 2.3.1.16
   CoA + 3-Oxooctadecanoyl-CoA => Acetyl-CoA + Palmitoyl-CoA  (peroxisome)
   Genes: COBRAProtein100 [PAS_chr2-2_0267] or COBRAProtein99 [PAS_chr2-1_0776] or COBRAProtein335 [PAS_chr1-3_0016]

58. peroxisomal acyl-CoA thioesterase, EC 3.1.2.2, 3.1.2.22
   H2O + Palmitoyl-CoA => CoA + H+ + Hexadecanoate  (peroxisome)
   Genes: COBRAProtein63 [PAS_chr2-1_0545]

59. acyl-CoA oxidase (hexadecanoyl-CoA), peroxisomal, EC 1.3.3.6
   Oxygen + Palmitoyl-CoA => H2O2 + trans-Hexadec-2-enoyl-CoA  (peroxisome)
   Genes: COBRAProtein97 [PAS_chr1-4_0538]

60. 3-hydroxyacyl-CoA dehydratase (3-hydroxyhexadecanoyl-CoA), peroxisomal, EC 4.2.1.17
   (S)-3-Hydroxyhexadecanoyl-CoA <=> H2O + trans-Hexadec-2-enoyl-CoA  (peroxisome)
   Genes: COBRAProtein99 [PAS_chr2-1_0776] or COBRAProtein389 [PAS_chr4_0338]

61. 3-hydroxyacyl-CoA dehydrogenase (3-oxohexacosyl-CoA), peroxisomal, EC 1.1.1.35
   NAD+ + (S)-3-Hydroxyhexacosyl-CoA <=> H+ + NADH + 3-Oxohexacosyl-CoA  (peroxisome)
   Genes: COBRAProtein408 [PAS_chr4_0368] or COBRAProtein409 [PAS_chr4_0988] or COBRAProtein99 [PAS_chr2-1_0776]

62. acetyl-CoA acyltransferase (tetracosanoyl-CoA), peroxisomal, EC 2.3.1.16
   CoA + 3-Oxohexacosyl-CoA => Acetyl-CoA + Tetracosanoyl-CoA  (peroxisome)
   Genes: COBRAProtein100 [PAS_chr2-2_0267] or COBRAProtein99 [PAS_chr2-1_0776] or COBRAProtein335 [PAS_chr1-3_0016]

63. peroxisomal acyl-CoA thioesterase
   H2O + Tetracosanoyl-CoA => CoA + H+ + tetracosanoate  (peroxisome)
   Genes: COBRAProtein63 [PAS_chr2-1_0545]

64. 3-hydroxyacyl-CoA dehydrogenase (3-oxodecanoyl-CoA), peroxisomal, EC 1.1.1.35
   H+ + NADH + 3-Oxodecanoyl-CoA <=> NAD+ + (S)-3-Hydroxydecanoyl-CoA  (peroxisome)
   Genes: COBRAProtein408 [PAS_chr4_0368] or COBRAProtein409 [PAS_chr4_0988] or COBRAProtein99 [PAS_chr2-1_0776]

65. 3-hydroxyacyl-CoA dehydrogenase (3-oxodecanoyl-CoA), peroxisomal, EC 1.1.1.35
   H+ + NADH + 3-Oxododecanoyl-CoA <=> NAD+ + (S)-3-Hydroxydodecanoyl-CoA  (peroxisome)
   Genes: COBRAProtein408 [PAS_chr4_0368] or COBRAProtein409 [PAS_chr4_0988] or COBRAProtein99 [PAS_chr2-1_0776]

66. 3-Hydroxyacyl-CoA dehydrogenase (3-oxotetradecanoyl-CoA), peroxisomal, EC 1.1.1.35
   H+ + NADH + 3-Oxotetradecanoyl-CoA <=> NAD+ + (S)-3-Hydroxytetradecanoyl-CoA  (peroxisome)
   Genes: COBRAProtein408 [PAS_chr4_0368] or COBRAProtein409 [PAS_chr4_0988] or COBRAProtein99 [PAS_chr2-1_0776]

67. 3-hydroxyacyl-CoA dehydrogenase (3-oxohexadecanoyl-CoA), peroxisomal, EC 1.1.1.35
   H+ + NADH + 3-Oxohexadecanoyl-CoA <=> NAD+ + (S)-3-Hydroxyhexadecanoyl-CoA  (peroxisome)
   Genes: COBRAProtein408 [PAS_chr4_0368] or COBRAProtein409 [PAS_chr4_0988] or COBRAProtein99 [PAS_chr2-1_0776]

68. 3-hydroxyacyl-CoA dehydrogenase (3-oxooctadecanoyl-CoA), peroxisomal, EC 1.1.1.35
   H+ + NADH + 3-Oxooctadecanoyl-CoA <=> NAD+ + (S)-3-Hydroxyoctadecanoyl-CoA  (peroxisome)
   Genes: COBRAProtein408 [PAS_chr4_0368] or COBRAProtein409 [PAS_chr4_0988] or COBRAProtein99 [PAS_chr2-1_0776]

Genes: COBRAProtein64, COBRAProtein97, COBRAProtein98, COBRAProtein101, COBRAProtein100, COBRAProtein99, COBRAProtein63, COBRAProtein335, COBRAProtein389, COBRAProtein408, COBRAProtein409, COBRAProtein334, COBRAProtein733

Subsystem: Fatty Acid Degradation